RTN3 (reticulon 3)
Signalling relations curated in SPIKE. Organism: Homo sapiens.

- Interacts with: RTN3 (Y2H) [PMID 16189514]; RTN3 (Y2H) [PMID 16189514]; CERT1 (IP) [PMID 16189514]; PTPN9 (IP) [PMID 16189514]; BCAR3 (IP) [PMID 17353931]; RTN4 (IP) [PMID 16189514]; FHIP1B (Y2H) [PMID 16189514, 17145710]; NAA10 (Y2H) [PMID 19060904]; RAB33A (IP) [PMID 16189514]; SPOP (IP) [PMID 16189514]; HSPA8 [PMID 11222862]; PLEKHF2 (IP) [PMID 16189514]; FXR2 (IP) [PMID 16189514, 16713569]; SAFB2 (IP) [PMID 12660241]; ZNF423 (IP) [PMID 19345331]; GPANK1 (Y2H) [PMID 14667819]